Sphingolipid biosynthesis in Arabidopsis thaliana (Mouse-ear cress)

Class: Membrane lipid metabolism

Member: Sphinganine C4-monooxygenase 1, gene SBH1 (At1g69640), UniProt Q8VYI1, EC 1.14.18.5
  a dihydroceramide + 2 Fe(II)-[cytochrome b5] + O2 + 2 H(+) = a phytoceramide + 2 Fe(III)-[cytochrome b5] + H2O [RHEA:55808] PMID:11297741
  Cofactors: Fe cation
  Location: Endoplasmic reticulum membrane; Multi-pass membrane protein
Member: Sphinganine C4-monooxygenase 2, gene SBH2 (At1g14290), UniProt Q9AST3, EC 1.14.18.5
  a dihydroceramide + 2 Fe(II)-[cytochrome b5] + O2 + 2 H(+) = a phytoceramide + 2 Fe(III)-[cytochrome b5] + H2O [RHEA:55808] PMID:11297741
  Cofactors: Fe cation
  Location: Endoplasmic reticulum membrane; Multi-pass membrane protein
  Function: Involved in sphingolipid trihydroxy long-chain base (4-hydroxysphinganine) biosynthesis. Can use C18- and C20-sphinganine as substrates to produce C18- and C20-phytosphinganines (D-ribo-2-amino-1,3,4-trihydroxyoctadecane and -eicosane).
